ModelSEED biochemistry: EC 2.8.2 (part 1 of 2)

111 reactions.

rxn11704 | R08167 | 3-phosphoadenylylsulfate + Indolylmethyl-desulfoglucosinolate <=> Adenosine 3-5-bisphosphate + H+ + Glucobrassicin | EC 2.8.2.-; KEGG R08167; MetaCyc RXN-1443; Rhea 52736, 52737, 52738, 52739
rxn14025 | 3'-phosphoadenylyl-sulfate:desulfo-p-hydroxybenzylglucosinolate sulfotransferase | Adenosine 3-5-bisphosphate + H+ + Sinalbin => 3-phosphoadenylylsulfate + p-Hydroxybenzyldesulphoglucosinolate | EC 2.8.2.-; KEGG R08662; also called 3'-phosphoadenylyl-sulfate:desulfo-p-hydroxybenzylglucosinolatesulfotransferase
rxn14133 | 3'-phosphoadenylyl-sulfate:3-methylthiopropyl-desulfoglucosinolate sulfotransferase | 3-phosphoadenylylsulfate + 3-Methylthiopropyl-desulfoglucosinolate <=> Adenosine 3-5-bisphosphate + H+ + Glucoiberverin | EC 2.8.2.-; KEGG R08669; MetaCyc RXN-2209; also called 3'-phosphoadenylyl-sulfate:3-methylthiopropyl-desulfoglucosinolatesulfotransferase
rxn14281 | 3'-phosphoadenylyl-sulfate:desulfoglucosinolate sulfotransferase | 3-phosphoadenylylsulfate + Desulfoglucosinolate <=> Adenosine 3-5-bisphosphate + H+ + Glucosinolate | EC 2.8.2.-; KEGG R08688
rxn14362 | 3'-phosphoadenylyl-sulfate:4-methylthiobutyl-desulfoglucosinolate sulfotransferase | 3-phosphoadenylylsulfate + 4-Methylthiobutyl-desulfoglucosinolate <=> Adenosine 3-5-bisphosphate + H+ + Glucoerucin | EC 2.8.2.-; KEGG R08671; MetaCyc RXNQT-4329; also called 3'-phosphoadenylyl-sulfate:4-methylthiobutyl-desulfoglucosinolatesulfotransferase
rxn16043 | R09181 | 1-Hydroxypyrene => 1-Pyrenylsulfate | EC 2.8.2.-; KEGG R09181; not balanced as written (MI:H:-1/O:3/S:1|CI:-1)
rxn20924 | RXN-10451.c | 3-phosphoadenylylsulfate + 12-Hydroxyjasmonates <=> Adenosine 3-5-bisphosphate + H+ + 12-Hydroxyjasmonate-Sulfates | EC 2.8.2.-; MetaCyc RXN-10451; Rhea 52728, 52729, 52730, 52731
rxn20926 | RXN-10453.c | 3-phosphoadenylylsulfate + 11-Hydroxyjasmonates <=> Adenosine 3-5-bisphosphate + H+ + CPD-11256 | EC 2.8.2.-; MetaCyc RXN-10453; Rhea 52732, 52733, 52734, 52735
rxn21171 | RXN-10873.c | 3-phosphoadenylylsulfate + (22R,23R)-28-homocastasterone <=> Adenosine 3-5-bisphosphate + 28-Homocastasterone-Sulfates | EC 2.8.2.M2; MetaCyc RXN-10873; not balanced as written (MI:H:-4/O:-3/R:4/S:-1)
rxn21943 | [heparan sulfate]-uronosyl-2-O-sulfotransferase | 3-phosphoadenylylsulfate + Heparan-sulfate-L-iduronate <=> Adenosine 3-5-bisphosphate + H+ + Heparan-sulfate-L-IdoA-2S | EC 2.8.2.-; MetaCyc RXN-11558; not balanced as written (MI:H:-1/O:3/S:1|CI:-1)
rxn21944 | [heparan sulfate]-uronosyl-2-O-sulfotransferase | 3-phosphoadenylylsulfate + Heparan-sulfate-L-iduronate <=> Adenosine 3-5-bisphosphate + H+ + Heparan-sulfate-L-IdoA-2S | EC 2.8.2.-; MetaCyc RXN-11558; not balanced as written (MI:H:-1/O:3/S:1|CI:-1); obsolete duplicate of rxn21943
rxn21945 | [heparan sulfate]-uronosyl-2-O-sulfotransferase | 3-phosphoadenylylsulfate + Heparan-sulfate-D-glucuronate <=> Adenosine 3-5-bisphosphate + H+ + Heparan-sulfate-GlcA2S | EC 2.8.2.-; MetaCyc RXN-11559
rxn21946 | [heparan sulfate]-uronosyl-2-O-sulfotransferase | 3-phosphoadenylylsulfate + Heparan-sulfate-D-glucuronate <=> Adenosine 3-5-bisphosphate + H+ + Heparan-sulfate-GlcA2S | EC 2.8.2.-; MetaCyc RXN-11559; obsolete duplicate of rxn21945
rxn21947 | [chondroitin sulfate]-D-glucuronyl 2-Osulfotransferase | 3-phosphoadenylylsulfate + Chondroitin-D-glucuronates <=> Adenosine 3-5-bisphosphate + H+ + Chondroitin-sulfate-GlcA2S | EC 2.8.2.-; MetaCyc RXN-11560; not balanced as written (MI:C:48/H:72/N:3/O:40/R:1/S:1|CI:-2)
rxn21948 | [dermatan sulfate]-L-iduronyl 2-Osulfotransferase | 3-phosphoadenylylsulfate + DERMATAN-L-IDURONATE <=> Adenosine 3-5-bisphosphate + H+ + Dermatan-sulfate-L-IdoA2S | EC 2.8.2.-; MetaCyc RXN-11561
rxn21949 | [heparan-sulfate]-6-O-sulfotransferase | 3-phosphoadenylylsulfate + Heparan-sulfate-D-GlcNS <=> Adenosine 3-5-bisphosphate + H+ + Heparan-GlcN-6-N-bisulfate | EC 2.8.2.-; MetaCyc RXN-11562; not balanced as written (MI:O:6/S:2)
rxn21950 | [heparan-sulfate]-6-O-sulfotransferase | 3-phosphoadenylylsulfate + Heparan-sulfate-D-GlcNS <=> Adenosine 3-5-bisphosphate + H+ + Heparan-GlcN-6-N-bisulfate | EC 2.8.2.-; MetaCyc RXN-11562; not balanced as written (MI:O:6/S:2); obsolete duplicate of rxn21949
rxn21951 | RXN-11563.c | 3-phosphoadenylylsulfate + Heparan-GlcN-6-N-bisulfate <=> Adenosine 3-5-bisphosphate + Heparan-Glc-N-3-6-trisulfate | EC 2.8.2.-; MetaCyc RXN-11563
rxn21952 | RXN-11563.g | 3-phosphoadenylylsulfate + Heparan-GlcN-6-N-bisulfate <=> Adenosine 3-5-bisphosphate + Heparan-Glc-N-3-6-trisulfate | EC 2.8.2.-; MetaCyc RXN-11563; obsolete duplicate of rxn21951
rxn27056 | RXNQT-4330.c | 3-phosphoadenylylsulfate + 5-methylthiopentyldesulfoglucosinolate <=> Adenosine 3-5-bisphosphate + H+ + Glucoberteroin | EC 2.8.2.-; MetaCyc RXNQT-4330
rxn27057 | RXNQT-4331.c | 3-phosphoadenylylsulfate + 6-methylthiohexyldesulfoglucosinolate <=> Adenosine 3-5-bisphosphate + H+ + Glucolesquerellin | EC 2.8.2.-; MetaCyc RXNQT-4331
rxn27058 | RXNQT-4332.c | 3-phosphoadenylylsulfate + 7-methylthioheptyldesulfoglucosinolate <=> Adenosine 3-5-bisphosphate + H+ + 7-Methylthioheptyl glucosinolate | EC 2.8.2.-, 2.8.2.38; MetaCyc RXNQT-4332
rxn27059 | RXNQT-4333.c | 3-phosphoadenylylsulfate + 8-methylthiooctyldesulfoglucosinolate <=> Adenosine 3-5-bisphosphate + H+ + 8-Methylthiooctyl glucosinolate | EC 2.8.2.-; MetaCyc RXNQT-4333
rxn32348 | RXN-1443 | Adenosine 3-5-bisphosphate + indol-3-ylacetothiohydroxamate-O-sulfonate => 3-phosphoadenylylsulfate + Indolylmethyl-desulfoglucosinolate | EC 2.8.2.-; not balanced as written (MI:C:-6/H:-12/O:-5|CI:-2)
rxn41467 | unnamed reaction | 3-phosphoadenylylsulfate + omega-hydroxy-MK-9 DH-2 <=> Adenosine 3-5-bisphosphate + H+ + S881 | EC 2.8.2.f; MetaCyc RXN-16854; Rhea 58892, 58893, 58894, 58895
rxn05946 | 3'-Phosphoadenylylsulfate:phenol sulfotransferase | 3-phosphoadenylylsulfate + Phenol <=> Adenosine 3-5-bisphosphate + H+ + Arylsulfate | EC 2.8.2.1; KEGG R01242
rxn19194 | arylsulfotransferase | 3-phosphoadenylylsulfate + Aryl-Alcohol <=> Adenosine 3-5-bisphosphate + Aryl-sulfates | EC 2.8.2.1; MetaCyc ARYL-SULFOTRANSFERASE-RXN; also called 1-naphthol phenol sulfotransferase; 2-naphtholsulfotransferase; 3'-phosphoadenylyl-sulfate:phenol sulfotransferase; 4-nitrocatechol sulfokinase; not balanced as written (MI:C:6/H:-1/R:4|CI:-1)
rxn20973 | RXN-10614.c | Adenosine 3-5-bisphosphate + H+ + L-tyrosine, O-(3,5-diiodo-4-(sulfooxy)phenyl)-3,5-diiodo- => 3-phosphoadenylylsulfate + 3,3',5,5'-tetraiodo-L-thyronine | EC 2.8.2.1; MetaCyc RXN-10614
rxn20974 | RXN-10615.c | Adenosine 3-5-bisphosphate + H+ + (2S)-2-amino-3-{3,5-diiodo-4-[3-iodo-4-(sulfooxy)phenoxy]phenyl}propanoic acid => 3-phosphoadenylylsulfate + T3 | EC 2.8.2.1; MetaCyc RXN-10615; Rhea 67876, 67877, 67878, 67879
rxn21113 | serotonin sulfotransferase | Adenosine 3-5-bisphosphate + H+ + 1H-indol-5-ol, 3-(2-aminoethyl)-, hydrogen sulfate (ester) => 3-phosphoadenylylsulfate + Serotonin | EC 2.8.2.1; MetaCyc RXN-10777
rxn21118 | 5-hydroxytryptophol sulfotransferase | 3-phosphoadenylylsulfate + 1H-indole-3-ethanol, 5-hydroxy- <=> Adenosine 3-5-bisphosphate + H+ + 5-hydroxytryptophol sulfate | EC 2.8.2.1; MetaCyc RXN-10782
rxn21359 | 6-hydroxymelatonin sulfotransferase | Adenosine 3-5-bisphosphate + H+ + 6-hydroxymelatonin sulfate ester => 3-phosphoadenylylsulfate + 6-Hydroxymelatonin | EC 2.8.2.1; MetaCyc RXN-11058
rxn21360 | N-acetylserotonin sulfotransferase | Adenosine 3-5-bisphosphate + H+ + N-acetyl-5-hydroxytryptamine sulfate => 3-phosphoadenylylsulfate + N-Acetylserotonin | EC 2.8.2.1; MetaCyc RXN-11059
rxn27002 | RXN6666-9.c | Adenosine 3-5-bisphosphate + H+ + Dopamine 3-O-sulfate => 3-phosphoadenylylsulfate + Dopamine | EC 2.8.2.1; MetaCyc RXN6666-9; Rhea 67880, 67881, 67882, 67883
rxn41500 | unnamed reaction | Adenosine 3-5-bisphosphate + H+ + (S)-equol 4'-sulfate => 3-phosphoadenylylsulfate + Equol | EC 2.8.2.1; MetaCyc RXN-15589
rxn02445 | 3'-phosphoadenylylsulfate:alcohol sulfotransferase | 3-phosphoadenylylsulfate + DHA <=> Adenosine 3-5-bisphosphate + H+ + Dehydroepiandrosterone sulfate | EC 2.8.2.2; KEGG R03405; Rhea 51216, 51217, 51218, 51219
rxn05877 | 3'-phosphoadenylyl-sulfate:alcohol sulfotransferase | 3-phosphoadenylylsulfate + Alcohol <=> Adenosine 3-5-bisphosphate + H+ + Alkyl sulfate | EC 2.8.2.2; KEGG R00629; Rhea 22552, 22553, 22554, 22555
rxn19109 | steroid sulfotransferase | 3-phosphoadenylylsulfate + Alcohols <=> Adenosine 3-5-bisphosphate + H+ + Organo-Sulfates | EC 2.8.2.2; MetaCyc ALCOHOL-SULFOTRANSFERASE-RXN; also called 3'-phosphoadenylyl-sulfate:alcohol sulfotransferase; 3-hydroxysteroid sulfotransferase; 3beta-hydroxy steroid sulfotransferase; 3beta-hydroxysteroid sulfotransferase
rxn01357 | 3'-Phosphoadenylyl-sulfate:benzenamine N-sulfotransferase | Adenosine 3-5-bisphosphate + H+ + Benzenamine sulfate => 3-phosphoadenylylsulfate + Aniline | EC 2.8.2.3; KEGG R01861
rxn06249 | 3'-Phosphoadenylylsulfate:amine N-sulfotransferase | 3-phosphoadenylylsulfate + Amine <=> Adenosine 3-5-bisphosphate + H+ + Sulfamate | EC 2.8.2.3; KEGG R02809
rxn19197 | arylamine sulfotransferase | 3-phosphoadenylylsulfate + All-Amines <=> Adenosine 3-5-bisphosphate + Sulfamates | EC 2.8.2.3; MetaCyc ARYLAMINE-SULFOTRANSFERASE-RXN; also called 3'-phosphoadenylyl-sulfate:amine N-sulfotransferase; amine N-sulfotransferase; amine sulfotransferase; not balanced as written (MI:C:1/H:3/R:-3|CI:-2)
rxn41179 | unnamed reaction | 3-phosphoadenylylsulfate + Primary-Amines <=> Adenosine 3-5-bisphosphate + 2 H+ + Sulfamates | EC 2.8.2.3; MetaCyc ARYLAMINE-SULFOTRANSFERASE-RXN
rxn06114 | 3'-Phosphoadenylylsulfate:chondroitin 4'-sulfotransferase | 3-phosphoadenylylsulfate + Chondroitin <=> Adenosine 3-5-bisphosphate + H+ + Chondroitin 4-sulfate | EC 2.8.2.5; KEGG R02180; not balanced as written (MI:C:-14/H:-20/N:-1/O:-12|CI:1)
rxn19304 | chondroitin sulfotransferase | 3-phosphoadenylylsulfate + Chondroitin-N-acetyl-galactosamines <=> Adenosine 3-5-bisphosphate + H+ + CHONDROITIN-4-SULFATE | EC 2.8.2.5; MetaCyc CHONDROITIN-4-SULFOTRANSFERASE-RXN; also called 3'-phosphoadenylyl-sulfate:chondroitin 4'-sulfotransferase; chondroitin 4-sulfotransferase; not balanced as written (MI:C:6/H:6/O:9/S:1|CI:-2)
rxn19305 | chondroitin sulfotransferase | 3-phosphoadenylylsulfate + Chondroitin-N-acetyl-galactosamines <=> Adenosine 3-5-bisphosphate + H+ + CHONDROITIN-4-SULFATE | EC 2.8.2.5; MetaCyc CHONDROITIN-4-SULFOTRANSFERASE-RXN; also called 3'-phosphoadenylyl-sulfate:chondroitin 4'-sulfotransferase; chondroitin 4-sulfotransferase; not balanced as written (MI:C:6/H:6/O:9/S:1|CI:-2); obsolete duplicate of rxn19304
rxn00755 | 3'-phosphoadenylyl-sulfate:choline sulfotransferase | 3-phosphoadenylylsulfate + Choline <=> Adenosine 3-5-bisphosphate + H+ + Choline sulfate | EC 2.8.2.6; KEGG R01027; MetaCyc CHOLINE-SULFOTRANSFERASE-RXN; Rhea 21984, 21985, 21986, 21987; also called 3'-Phosphoadenylylsulfate:choline sulfotransferase; choline sulfotransferase; choline sulphokinase
rxn03088 | 3'-Phosphoadenylylsulfate:UDP-N-acetyl-D-galactosamine-4-sulfate 6-sulfotransferase | Adenosine 3-5-bisphosphate + H+ + UDP-N-acetyl-D-galactosamine 4,6-bissulfate => 3-phosphoadenylylsulfate + UDP-N-acetyl-D-galactosamine 4-sulfate | EC 2.8.2.7; KEGG R04476; MetaCyc 2.8.2.7-RXN; Rhea 14337, 14338, 14339, 14340; also called 3'-Phosphoadenylylsulfate:UDP-N-acetyl-D-galactosamine-4-sulfate; 3'-phosphoadenylyl-sulfate:UDP-N-acetyl-D-galactosamine-4-sulfate 6-sulfotransferase; 6-sulfotransferase; UDP-N-acetylgalactosamine-4-sulfate sulfotransferase
rxn06101 | 3'-Phosphoadenylylsulfate:N-desulfoheparin N-sulfotransferase | 3-phosphoadenylylsulfate + Heparamine <=> Adenosine 3-5-bisphosphate + Heparin | EC 2.8.2.8; not balanced as written (MI:C:14/H:16/N:1/O:16/S:2|CI:-5)
rxn14032 | 3'-phosphoadenylyl-sulfate:[heparan sulfate]-glucosamine N-sulfotransferase | 3-phosphoadenylylsulfate + [Heparan sulfate]-glucosamine <=> Adenosine 3-5-bisphosphate + 2 H+ + [Heparan sulfate]-N-sulfoglucosamine | EC 2.8.2.8; KEGG R02122; also called 3'-phosphoadenylyl-sulfate:[heparan sulfate]-glucosamineN-sulfotransferase
rxn19888 | heparan sulfate N-sulfotransferase | 3-phosphoadenylylsulfate + HEPARIN-GLUCOSAMINE <=> Adenosine 3-5-bisphosphate + 2 H+ + Heparan-sulfate-D-GlcNS | EC 2.8.2.8; MetaCyc HEPARITIN-SULFOTRANSFERASE-RXN; also called 3'-phosphoadenylyl-sulfate:N-desulfoheparin N-sulfotransferase; 3'-phosphoadenylyl-sulfate:[heparan sulfate]-glucosamine N-sulfotransferase; 3'-phosphoadenylyl-sulfate:heparitin N-sulfotransferase; 3'-phosphoadenylylsulfate:N-desulfoheparin sulfotransferase; not balanced as written (MI:H:-7/N:-3/O:9/S:2|CI:-4)
rxn19889 | heparan sulfate N-sulfotransferase | 3-phosphoadenylylsulfate + HEPARIN-GLUCOSAMINE <=> Adenosine 3-5-bisphosphate + 2 H+ + Heparan-sulfate-D-GlcNS | EC 2.8.2.8; MetaCyc HEPARITIN-SULFOTRANSFERASE-RXN; also called 3'-phosphoadenylyl-sulfate:N-desulfoheparin N-sulfotransferase; 3'-phosphoadenylyl-sulfate:[heparan sulfate]-glucosamine N-sulfotransferase; 3'-phosphoadenylyl-sulfate:heparitin N-sulfotransferase; 3'-phosphoadenylylsulfate:N-desulfoheparin sulfotransferase; not balanced as written (MI:H:-7/N:-3/O:9/S:2|CI:-4); obsolete duplicate of rxn19888
rxn02941 | 3'-Phosphoadenylylsulfate:L-tyrosine-methyl-ester sulfotransferase | Adenosine 3-5-bisphosphate + H+ + L-Tyrosine methyl ester 4-sulfate => 3-phosphoadenylylsulfate + L-Tyrosine methyl ester | EC 2.8.2.9; KEGG R04213; MetaCyc TYROSINE-ESTER-SULFOTRANSFERASE-RXN; Rhea 19977, 19978, 19979, 19980; also called 3'-phosphoadenylyl-sulfate:L-tyrosine-methyl-ester sulfotransferase; L-tyrosine methyl ester sulfotransferase; aryl sulfotransferase IV; tyrosine-ester sulfotransferase
rxn02249 | 3'-Phosphoadenylylsulfate:Renilla luciferin sulfotransferase | Adenosine 3-5-bisphosphate + H+ + Luciferyl sulfate => 3-phosphoadenylylsulfate + Renilla luciferin | EC 2.8.2.10; KEGG R03138; MetaCyc RENILLA-LUCIFERIN-SULFOTRANSFERASE-RXN; Rhea 20481, 20482, 20483, 20484; also called 3'-phosphoadenylyl-sulfate:Renilla luciferin sulfotransferase; Renilla-luciferin sulfotransferase; luciferin sulfokinase; luciferin sulfokinase (3'-phosphoadenylyl sulfate:luciferin sulfotransferase)
rxn06558 | 3'-Phosphoadenylylsulfate:galactosylceramide 3'-sulfotransferase | 3-phosphoadenylylsulfate + Cerebroside <=> Adenosine 3-5-bisphosphate + H+ + Sulfatide | EC 2.8.2.11; KEGG R04017, R06279
rxn06854 | 3'-Phosphoadenylylsulfate:digalactosylceramide 3'-sulfotransferase | 3-phosphoadenylylsulfate + Digalactosylceramide <=> Adenosine 3-5-bisphosphate + H+ + Digalactosylceramidesulfate | EC 2.8.2.11; KEGG R05105; MetaCyc RXN-18303
rxn19751 | 3'-phosphoadenosine-5'-phosphosulfate-cerebroside sulfotransferase | 3-phosphoadenylylsulfate + A-GALACTOSYLCERAMIDE <=> Adenosine 3-5-bisphosphate + H+ + Sulfatide | EC 2.8.2.11; MetaCyc GALACTOSYLCERAMIDE-SULFOTRANSFERASE-RXN; also called 3'-phosphoadenylyl-sulfate:galactosylceramide 3'-sulfotransferase; GSase; galactocerebroside sulfotransferase; galactolipid sulfotransferase
rxn43650 | unnamed reaction | 3-phosphoadenylylsulfate + A-GALACTOSYLCERAMIDE <=> Adenosine 3-5-bisphosphate + H+ + galactosylceramide-sulfate | EC 2.8.2.11; MetaCyc RXN-18301
rxn02628 | 3'-Phosphoadenylylsulfate:galactosylsphingosine sulfotransferase | Adenosine 3-5-bisphosphate + H+ + Psychosine sulfate => 3-phosphoadenylylsulfate + Psychosine | EC 2.8.2.13; KEGG R03700; MetaCyc PSYCHOSINE-SULFOTRANSFERASE-RXN; Rhea 14137, 14138, 14139, 14140; also called 3'-phosphoadenosine 5'-phosphosulfate-psychosine sulphotransferase; 3'-phosphoadenylyl-sulfate:galactosylsphingosine sulfotransferase; PAPS:psychosine sulphotransferase; psychosine sulfotransferase
rxn02801 | 3'-Phosphoadenylylsulfate:taurolithocholate sulfotransferase | Adenosine 3-5-bisphosphate + H+ + Taurolithocholate sulfate => 3-phosphoadenylylsulfate + Taurolithocholate | EC 2.8.2.14; KEGG R03987; MetaCyc BILE-SALT-SULFOTRANSFERASE-RXN; Rhea 14013, 14014, 14015, 14016; also called 3'-phosphoadenylyl-sulfate:glycolithocholate sulfotransferase; BAST I; bile acid sulfotransferase I; bile acid:3'-phosphoadenosine-5'-phosphosulfate sulfotransferase
rxn05042 | 3'-phosphoadenylyl-sulfate:glycolithocholate sulfotransferase | Adenosine 3-5-bisphosphate + H+ + Sulfoglycolithocholate => 3-phosphoadenylylsulfate + Glycolithocholate | EC 2.8.2.14; KEGG R07287; MetaCyc RXN-8729; Rhea 10908, 10909, 10910, 10911; also called BAST I; bile acid sulfotransferase I; bile acid:3'-phosphoadenosine-5'-phosphosulfate sulfotransferase; bile salt:3'phosphoadenosine-5'-phosphosulfate:sulfotransferase
rxn14026 | 3'-phosphoadenylyl-sulfate:cholesterol sulfotransferase | 3-phosphoadenylylsulfate + Cholesterol <=> Adenosine 3-5-bisphosphate + H+ + Cholesterol sulfate | EC 2.8.2.14, 2.8.2.2; KEGG R08977; MetaCyc RXN66-602; Rhea 52368, 52369, 52370, 52371
rxn14214 | 3'-phosphoadenylyl-sulfate:pregnenolone sulfotransferase | 3-phosphoadenylylsulfate + Pregnenolone <=> Adenosine 3-5-bisphosphate + H+ + Pregnenolone sulfate | EC 2.8.2.14, 2.8.2.2; KEGG R08978; MetaCyc RXN-20215; Rhea 52356, 52357, 52358, 52359
rxn16281 | 3'-phosphoadenylyl-sulfate:7-hydroxymethyl-12-methylbenz[a]anthracene sulfotransferase | 3-phosphoadenylylsulfate + 7-Hydroxymethyl-12-methylbenz[a]anthracene <=> Adenosine 3-5-bisphosphate + H+ + 7-Hydroxymethyl-12-methylbenz[a]anthracene sulfate | EC 2.8.2.14; KEGG R09444